Creatinine
Sus scrofa, Comparative Toxicogenomics Database, MeSH D003404

Effects on cell and tissue processes:
- [Ammonia results in decreased creatinine metabolic process] which results in increased abundance of Creatinine, in Serum (PMID 34389318)
- [Bungarotoxins results in decreased creatinine metabolic process] which results in increased abundance of Creatinine, in Serum (PMID 34343594)
- [deoxynivalenol affects creatinine metabolic process] which affects the abundance of Creatinine, in Jejunum, Enterocytes, Cell Line (PMID 37257635)
- [Bungarotoxins affects metabolic process] which results in decreased abundance of Creatinine, in Serum (PMID 34343594)
